Cluap1 (MGI:MGI:1924029)
Organism: Mus musculus
Type: Gene Ontology causal activity model

Annotated activities:
- Ift38 acts causally upstream of or within intraciliary transport [curator inference: PMID 19253336]
- Ift38 acts causally upstream of or within axoneme assembly (occurs in fibroblast) [mutant phenotype: PMID 23742838]
- Ift38 acts causally upstream of or within axoneme assembly (occurs in lateral plate mesoderm) [mutant phenotype: PMID 23742838]
- Ift38 acts causally upstream of or within heart looping [mutant phenotype: PMID 23742838]
- Ift38 acts causally upstream of or within smoothened signaling pathway (occurs in embryo) [genetic interaction, mutant phenotype: PMID 23351563, PMID 23742838]
- Ift38 acts causally upstream of or within floor plate formation (results in formation of anatomical entity floor plate) [mutant phenotype: PMID 23351563]
- Ift38 acts causally upstream of or within left/right pattern formation (occurs in embryo) [mutant phenotype: PMID 23742838]
- Ift38 acts causally upstream of or within smoothened signaling pathway (occurs in floor plate) [mutant phenotype: PMID 23351563]
- Ift38 acts causally upstream of or within cilium assembly (occurs in lateral plate mesoderm) [mutant phenotype: PMID 23351563]
- Ift38 acts causally upstream of or within axoneme assembly (occurs in node) [mutant phenotype: PMID 23742838]
- Ift38 acts causally upstream of or within neural tube closure [mutant phenotype: PMID 23742838]
- Ift38 acts causally upstream of or within axoneme assembly (occurs in neural tube) [mutant phenotype: PMID 23742838]
Other statements:
- Ift38 (located in centrosome) [direct assay: PMID 19253336]
- Ift38 (located in ciliary base (part of fibroblast)) [direct assay: PMID 23742838]
- Ift38 (located in ciliary base (part of lateral plate mesoderm)) [direct assay: PMID 23742838]
- Ift38 (located in ciliary base (part of neural tube)) [direct assay: PMID 23742838]
- Ift38 (located in ciliary base (part of node)) [direct assay: PMID 23742838]
- Ift38 (located in ciliary tip (part of fibroblast)) [direct assay: PMID 23742838]
- Ift38 (located in ciliary tip (part of lateral plate mesoderm)) [direct assay: PMID 23742838]
- Ift38 (located in ciliary tip (part of neural tube)) [direct assay: PMID 23742838]
- Ift38 (located in ciliary tip (part of node)) [direct assay: PMID 23742838]
- Ift38 (located in cilium (part of kidney collecting duct epithelial cell)) [direct assay: PMID 23351563]
- Ift38 (located in cilium) [direct assay: PMID 19253336]
- Ift38 (part of intraciliary transport particle B) [direct assay: PMID 19253336]